Organism: Mus musculus
Source: TRRUST v2
Content: regulatory links found by sentence-based text mining and checked by hand

Targets, direction not stated (1):
- Tgfb1 (transforming growth factor, beta 1): PMID 8543151

Transcription factor: Ctf1 (cardiotrophin 1)
